Organism: Homo sapiens

Receptors in cell-cell communication lists:
- SLC29A2 (Equilibrative nucleoside transporter 2): listed by MEBOCOST; metabolite transporter

Ligand: Thymine